Text mining of the figure suggests these Homo sapiens genes: CERS5, SPHK1, MTOR

Caption: Sphingolipid metabolic network crosstalk and integration in physiological and pathological contexts. (A) De novo synthesis connection: Initiation of sphingolipid biosynthesis via SPT-mediated condensation of serine (amino acid metabolism-derived) and palmitoyl-CoA (fatty acid metabolism-derived), forming 3-ketodihydrosphingosine (3-KDS) and dihydrosphingosine. This establishes direct cross-talk between amino acid, fatty acid, and sphingolipid pathways (Velazquez et al., 2024). (B) Key metabolic intermediates and regulatory inputs: ceramide platforms (ceramide platforms) and S1P levels are dynamically regulated by multiple metabolic substrates. Glucose, amino acids (serine, alanine), choline, and fatty acids of varying chain lengths modulate enzymatic activity and substrate availability, thereby altering sphingolipid composition and signaling functions (Velazquez et al., 2024). (C) Pathological crosstalk in insulin resistance: AGEs engage RAGE receptors to upregulate ceramide platforms synthase 5 (CerS5) and SPHK1, driving elevated ceramide platforms/S1P production that exacerbates metabolic dysfunction (Mastrocola et al., 2021). (D) Pathological crosstalk in cancer: Oncogenic signaling (e. g., PI3K/AKT pathway) cooperates with dysregulated sphingolipid metabolism in tumor cells, promoting survival and proliferation (Gulhane and Singh, 2022). PI3K/AKT/mTOR pathway: Core oncogenic cascade (PI3K→PIP3→AKT→mTOR) that interfaces with sphingolipid remodeling in cancer (Gulhane and Singh, 2022). This schematic incorporates the following third-party icons, reproduced without modification: the “Healthy_liver” icon by Jan-Clusmann (CC0 https://creativecommons.org/publicdomain/zero/1.0/); and the “Tumor” icon by Servier (CC-BY 3.0 Unported https://creativecommons.org/licenses/by/3.0/)
Paper: Sphingolipid metabolism and hematologic disorders: current understanding and future directions. Zheshu Kuang, et al. Front Physiol. 2026 May 29;17(NA). PMC13259770, F1
Pathway figure: Sphingolipid metabolic network crosstalk and integration in physiological and pathological contexts
